Possible Homo sapiens genes, matched automatically to the figure's text: CSH2, GAB1, CDC20

Caption: a The insulin receptor signaling pathway. b Model of the regulation of IR endocytosis by IRS and spindle checkpoint proteins. In the basal state, p31comet prevents IR endocytosis. Activated IR auto-phosphorylates multiple tyrosine residues on IR, including Y960 in the NPEY960 motif (1), recruits IRS proteins and initiates insulin signaling cascades. IR phosphorylates Y612/Y632/Y662 of the YXXΦ motifs on IRS1 (2). Activated ERK phosphorylates S616/S636/S666 on IRS1 (3). SHP2 binds to the C-terminal phosphotyrosine sites on IRS1 and dephosphorylates pY612/pY632/pY662 of the doubly phosphorylated IRS1 (pY/pS) to facilitate the IRS1–AP2 interaction (4). IR-bound MAD2 binds to BUBR1-CDC20, providing another binding surface for AP2. These two modules promote IR endocytosis. Inhibition of the feedback regulation prevents IR endocytosis, prolongs metabolic branch of insulin signaling, and improves insulin sensitivity. MIM, MAD2-interacting motif.
Paper: Insulin receptor endocytosis in the pathophysiology of insulin resistance. Catherine Hall, et al. Exp Mol Med. 2020 Jun;52(6):911-920. PMC7338473, F1
Pathway figure: Insulin receptor endocytosis in the pathophysiology of insulin resistance
